Increase in reactive oxygen and nitrogen species (RONS) leads to Increase, Oxidative Stress
Key event relationship 3268, AOP-Wiki
Upstream event: Increase in reactive oxygen and nitrogen species (RONS)
Downstream event: Increase, Oxidative Stress

Part of:
- Ionizing radiation leads to reduced reproduction in Eisenia fetida via reduced spermatogenesis and cocoon hatchability (AOP 444)